Pathway figure: Biosynthetic pathway from ferulate to coniferyl alcohol and sinapyl alcohol for the formation of guaiacyl-syringyl lignin in angiosperms
Paper: Coniferyl aldehyde 5-hydroxylation and methylation direct syringyl lignin biosynthesis in angiosperms. Keishi Osakabe, et al. Proc Natl Acad Sci U S A. 1999 Aug 3;96(16):8955-8960. PMC17714, F4

Caption: Biosynthetic pathway from ferulate to coniferyl alcohol and sinapyl alcohol for the formation of guaiacyl-syringyl lignin in angiosperms. 4CL, 4-coumarate:CoA ligase; CCR, cinnamoyl-CoA reductase; CAld5H, coniferyl aldehyde 5-hydroxylase; COMT, caffeate O-methyltransferase; CAD, cinnamyl alcohol dehydrogenase.
